# Potassium voltage-gated channel subfamily E member (gene KCNE1, UniProt Q2KHV0, BMDBP02609)

Organism: Bos taurus
Type: enzyme
General function: Involved in potassium ion binding

## Pathways
Muscle/Heart Contraction (SMP0119378)

## Associated metabolites
Potassium